Organism: Homo sapiens
Source: HTRIdb
Content: experimentally verified transcription factor binding to human genes, grouped by technique and paper

Chromatin Immunoprecipitation, PMID 16273209 (1):
- CDH1 (cadherin 1)

Transcription factor: ZEB2 (zinc finger E-box binding homeobox 2)
